SNHG30 (Homo sapiens): relations recorded in Comparative Toxicogenomics Database

SNHG30 is affected by aristolochic acid A [PMID 33212167].